Organism: Homo sapiens
Source: CollecTRI2
Regulator class: candidate transcription cofactor
Content: signed links from curated resources and from text mining of abstracts (ExTRI2); counts in brackets are statements of an increase or a decrease

Activated targets (3):
- PROM1 (prominin 1): ExTRI2; PMID 36071872
- SOX2 (SRY-box transcription factor 2): ExTRI2; PMID 36071872
- NR5A1 (nuclear receptor subfamily 5 group A member 1): ExTRI2; PMID 21364888

Repressed targets (1):
- PRKAA1 (protein kinase AMP-activated catalytic subunit alpha 1): ExTRI2 (1 up, 2 down); PMID 36344477

Targets with no sign in the literature, given a positive sign by the database's default rules (1):
- DNMT3A (DNA methyltransferase 3 alpha): ExTRI2; PMID 28074931

Regulator: EID3 (EP300 interacting inhibitor of differentiation 3)
